Pathobiology of inherited biliary diseases: a roadmap to understand acquired liver diseases
Pathobiology of inherited biliary diseases: a roadmap to understand acquired liver diseases. Luca Fabris, et al. Nat Rev Gastroenterol Hepatol. 2019 Aug;16(8):497-511. PMC6661007, F2

Autosomal dominant polycystic kidney disease (ADPKD) is associated with mutations in one of two genes, PKD1 or PKD2, which encode polycystin-1 (PC1) and PC2, respectively. ADPKD is characterized by the presence of multiple cysts in the liver parenchyma that progressively dilate and grow. PC2-defective cholangiocytes are characterized by inappropriate production of cAMP and increased protein kinase A (PKA)-dependent activation of extracellular-signal-regulated kinase 1 (ERK1)/ERK2 and subsequently mechanistic target of rapamycin (mTOR), and hypoxia-inducible factor 1α (HIF1α)-increased production of cAMP is caused by changes in intracellular Ca2+ homeostasis. In PC2-defective cholangiocytes, store-operated Ca2+ entry is inhibited and cells respond to an acute reduction in endoplasmic reticulum (ER) Ca2+ levels with stromal interacting molecule 1 (STIM1)-dependent and adenylyl cyclase 5 (AC5)-dependent stimulation of cAMP production, which drives PKA-dependent activation of ERK1/ERK2. Defective PC2 also inhibits the interaction between STIM1 and Orai channels and maximizes the functional coupling of STIM1 to AC5, resulting in increased production of cAMP. PC2-defective cells respond to conditions that decrease ER Ca2+ levels and trigger oligomerization and membrane translocation of STIM1, with an overproduction of cAMP. In turn, cAMP activates the PKA–Ras–Raf–ERK pathway and stimulates vascular endothelial growth factor (VEGF) production through an mTOR–HIF1α-mediated mechanism. VEGF produced by cystic cholangiocytes increases perivascular microvascular density and cholangiocyte proliferation through binding with VEGF receptor 2 (VEGFR2). Stimulation of mTOR through AKT, for example, by insulin-like growth factor receptor (IGFR) ligand binding, can also activate ERK1/ERK2. Signalling molecules that are druggable are highlighted in bold and detailed in . PI3K, phosphoinositide 3-kinase; pmTOR, phosphorylated mTOR; pAKT, phosphorylated AKT.

Automatic matches of the figure's words to Homo sapiens gene names (unchecked): ORAI1, STIM1, HIF1A, BRAF, CCND1, VEGFA
